# Niemann-Pick C1 protein
KEGG ortholog K12385
Symbol: NPC1

[Pathways]
  Virion - Ebolavirus, Lyssavirus and Morbillivirus (map03265)
  Lysosome (map04142)
  Cholesterol metabolism (map04979)

[Diseases]
  Niemann-Pick disease type C (H00136)

[Functional classification]
  KEGG Orthology (KO) > Brite Hierarchies > Protein families: signaling and cellular processes > Transporters
  Transporters > Solute carrier family (SLC) > SLC65: NPC-type cholesterol transporter

[Genes in model organisms]
  Homo sapiens (human): NPC1
  Mus musculus (house mouse): Npc1
  Drosophila melanogaster (fruit fly): Npc1b, Npc1a
  Caenorhabditis elegans (nematode): ncr-1
  Saccharomyces cerevisiae (budding yeast): NCR1
  Arabidopsis thaliana (thale cress): AT1G42470, AT4G38350
  Rattus norvegicus (rat): Npc1
  Danio rerio (zebrafish): npc1
  Oryza sativa japonica (Japanese rice): 9266400

[Cross-references]
  GO: 0015248
  TC: 2.A.6.6

[References]
  Subramanian K and Balch WE. NPC1/NPC2 function as a tag team duo to mobilize cholesterol. Proc Natl Acad Sci U S A 105:15223-4 (2008) doi:10.1073/pnas.0808256105
  Vance JE and Peake KB. Function of the Niemann-Pick type C proteins and their bypass by cyclodextrin. Curr Opin Lipidol 22:204-9 (2011) doi:10.1097/MOL.0b013e3283453e69
